OptFlux repository model iCM925: Butirosin and neomycin biosynthesis /// Porphyrin and chlorophyll metabolism
Organism: an organism that the file does not name
1 reaction and 14 genes.

- fmn + h + nadph → fmnh2 + nadp in the cytoplasm. FMN reductase  NADPH dependent, encoded by Cbei_3580 or Cbei_3484 or Cbei_3354 or Cbei_0739 or Cbei_3046 or Cbei_2735 or Cbei_0273 or Cbei_4970 or Cbei_2211 or Cbei_4585 or Cbei_4524 or Cbei_2055 or Cbei_3895 or Cbei_3737.